MNXR186279: reaction in the MetaNetX namespace

Reaction: (25R)-3-oxocholest-4-en-26-oate + 2 Oxidized-ferredoxins + H2O = (25R)-3-oxocholest-4-en-26-al + H(+) + 2 Reduced-ferredoxins + O2
Mass and charge balanced.

The same reaction in each source database:
- ModelSEED rxn45394: O2 + H+ + 2 Reduced-ferredoxins + (25R)-26-oxocholest-4-en-3-one = H2O + 2 Oxidized-ferredoxins + (25R)-3-oxo-4-cholesten-26-oate
